MNXR204206: reaction in the MetaNetX namespace

Reaction: S-adenosyl-L-homocysteine (MNXM1102167) + H(+) (MNXM1) + cyclosporin A metabolite M1 (MNXM744616) = S-adenosyl-L-methionine (MNXM1363767) + cyclosporin A metabolite M13 (MNXM746087)
Mass and charge balanced.

The same reaction in each source database:
- VMH AM4N9CShc: h + S-Adenosyl-L-homocysteine + AM9 (cyclosporine) => S-Adenosyl-L-methionine + AM4N9 (cyclosporine)
